Organophosphorus Compounds
organism not stated, Comparative Toxicogenomics Database, MeSH D009943

Organophosphorus Compounds results in decreased activity of protein:
- CYP1A2, CYP3A4 (PMID 17936932)
- ACHE (PMID 20156430)

Interactions in context:
- ACHE protein affects the susceptibility to Organophosphorus Compounds (PMID 22209767)
- Atropine inhibits the reaction [Organophosphorus Compounds results in decreased activity of ACHE protein] (PMID 16293236)
- Obidoxime Chloride inhibits the reaction [Organophosphorus Compounds results in decreased activity of ACHE protein] (PMID 18588863)
- Organophosphorus Compounds binds to and results in decreased activity of ACHE protein (PMID 20433814)
- [Organophosphorus Compounds binds to and results in decreased activity of ACHE protein] which results in increased abundance of Acetylcholine (PMID 20433814)
- [Organophosphorus Compounds results in decreased activity of ACHE protein] which results in increased abundance of Acetylcholine (PMID 21948870, 22960624)
- Pyridostigmine Bromide inhibits the reaction [Organophosphorus Compounds results in decreased activity of ACHE protein] (PMID 16293236)
- [Muscarinic Antagonists binds to and results in decreased activity of CHRM1 protein] which results in decreased susceptibility to Organophosphorus Compounds (PMID 10513339)
- [Muscarinic Antagonists binds to and results in decreased activity of CHRM2 protein] which results in increased susceptibility to Organophosphorus Compounds (PMID 10513339)
- Organophosphorus Compounds results in increased phosphorylation of and results in decreased activity of PNPLA6 protein (PMID 22819951)
- PON1 protein results in increased hydrolysis of Organophosphorus Compounds (PMID 23201180)

Effects on cell and tissue processes:
- Organophosphorus Compounds analog affects viral DNA genome replication (PMID 22039920)
